L-histidine biosynthesis in Shewanella loihica (strain ATCC BAA-1088 / PV-4)

Class: Amino-acid biosynthesis

Sub-pathway: L-histidine from 5-phospho-alpha-D-ribose 1-diphosphate
Step 1 of 9: ATP phosphoribosyltransferase, gene hisG (Shew_2197), UniProt A3QF15, EC 2.4.2.17
  1-(5-phospho-beta-D-ribosyl)-ATP + diphosphate = 5-phospho-alpha-D-ribose 1-diphosphate + ATP [RHEA:18473]
  Cofactors: Mg(2+)
  Regulation: Feedback inhibited by histidine.
  Location: Cytoplasm
  Function: Catalyzes the condensation of ATP and 5-phosphoribose 1-diphosphate to form N'-(5'-phosphoribosyl)-ATP (PR-ATP). Has a crucial role in the pathway because the rate of histidine biosynthesis seems to be controlled primarily by regulation of HisG enzymatic activity.
  Evidence for the pathway: by sequence model
Step 4 of 9: 1-(5-phosphoribosyl)-5-[(5-phosphoribosylamino)methylideneamino] imidazole-4-carboxamide isomerase, gene hisA (Shew_2202), UniProt A3QF20, EC 5.3.1.16
  1-(5-phospho-beta-D-ribosyl)-5-[(5-phospho-beta-D-ribosylamino)methylideneamino]imidazole-4-carboxamide = 5-[(5-phospho-1-deoxy-D-ribulos-1-ylimino)methylamino]-1-(5-phospho-beta-D-ribosyl)imidazole-4-carboxamide [RHEA:15469]
  Location: Cytoplasm
  Evidence for the pathway: by sequence model
Step 5 of 9: Imidazole glycerol phosphate synthase subunit HisF, gene hisF (Shew_2203), UniProt A3QF21, EC 4.3.2.10
  5-[(5-phospho-1-deoxy-D-ribulos-1-ylimino)methylamino]-1-(5-phospho-beta-D-ribosyl)imidazole-4-carboxamide + L-glutamine = D-erythro-1-(imidazol-4-yl)glycerol 3-phosphate + 5-amino-1-(5-phospho-beta-D-ribosyl)imidazole-4-carboxamide + L-glutamate + H(+) [RHEA:24793]
  Location: Cytoplasm
  Evidence for the pathway: by sequence model
Step 5 of 9: Imidazole glycerol phosphate synthase subunit HisH, gene hisH (Shew_2201), UniProt A3QF19, EC 4.3.2.10, 3.5.1.2
  5-[(5-phospho-1-deoxy-D-ribulos-1-ylimino)methylamino]-1-(5-phospho-beta-D-ribosyl)imidazole-4-carboxamide + L-glutamine = D-erythro-1-(imidazol-4-yl)glycerol 3-phosphate + 5-amino-1-(5-phospho-beta-D-ribosyl)imidazole-4-carboxamide + L-glutamate + H(+) [RHEA:24793]
  L-glutamine + H2O = L-glutamate + NH4(+) [RHEA:15889]
  Location: Cytoplasm
  Evidence for the pathway: by sequence model
